A drug

Properties:
  Formula: C27H31N9O15P2. 2Na
  Exact mass: 829.1210
  Mol weight: 829.51

Efficacy:
  Supplement (vitamin B2)

The drug described above: Flavin adenine dinucleotide sodium (JP18)
KEGG drug D02011
Also called: FAD sodium; FAD (TN)

Classification:
  Classification of Japanese OTC drugs > Nourishing tonics and health supplements > 36 Vitamin B2 based drugs
  Classification of Japanese OTC drugs > Nourishing tonics and health supplements > 40 Vitamin B2B6 based drugs
  Classification of Japanese OTC drugs > Agents for ophthalmologic use > 62 General eye drops
  Risk category of Japanese OTC drugs > Third-class OTC drugs > Inorganic and organic chemicals > Flavin adenine dinucleotide
  Drugs listed in the Japanese Pharmacopoeia > Chemicals

Comment:
  Coenzyme form of vitamin B2
  Chemical structure group: DG02941
  Product (mixture): D04959<JP>

Cross-references:
  CAS: 84366-81-4
  PubChem: 7849073
  ChEBI: 181955
  LigandBox: D02011
  NIKKAJI: J297.654D
